RHEA:17153: CDP-glucose 4,6-dehydratase

Enzyme classification: EC 4.2.1.45, CDP-glucose 4,6-dehydratase
Equation: CDP-D-glucose = CDP-4-dehydro-6-deoxy-D-glucose + H2O
Participants:
- CDP-D-glucose [CDP-D-glucose(2−)]: CHEBI:58660; formula C15H23N3O16P2, charge -2; SMILES Nc1ccn([C@@H]2O[C@H](COP(=O)([O-])OP(=O)([O-])OC3O[C@H](CO)[C@@H](O)[C@H](O)[C@H]3O)[C@@H](O)[C@H]2O)c(=O)n1
- CDP-4-dehydro-6-deoxy-D-glucose [CDP-4-dehydro-6-deoxy-D-glucose(2−)]: CHEBI:58166; formula C15H21N3O15P2, charge -2; SMILES C[C@H]1OC(OP(=O)([O-])OP(=O)([O-])OC[C@H]2O[C@@H](n3ccc(N)nc3=O)[C@H](O)[C@@H]2O)[C@H](O)[C@@H](O)C1=O
- H2O [water]: CHEBI:15377; formula H2O, charge 0; SMILES O
Reaction SMILES (left to right): NC1=NC(=O)N([C@@H]2O[C@H](COP(=O)([O-])OP(=O)([O-])OC3O[C@H](CO)[C@@H](O)[C@H](O)[C@H]3O)[C@@H](O)[C@H]2O)C=C1>>C[C@H]1OC(OP(=O)([O-])OP(=O)([O-])OC[C@H]2O[C@@H](N3C=CC(N)=NC3=O)[C@H](O)[C@@H]2O)[C@H](O)[C@@H](O)C1=O.[H]O[H]
Status: approved, chemically balanced.
Gene Ontology function: GO:0047733 CDP-glucose 4,6-dehydratase activity
Cross-references: MetaCyc CDP-GLUCOSE-46-DEHYDRATASE-RXN; KEGG R02426
Comment: Reference: Stereochemical and mechanistic studies of CDP-D-glucose oxidoreductase isolated from Yersinia pseudotuberculosis Russell, R.N.; Liu, H.w.; J. Am. Chem. Soc. 113, 7777-7778 (1991)

Enzymes curated in Swiss-Prot (1 proteins, 1 organisms):
- Salmonella typhimurium (strain LT2 / SGSC1412 / ATCC 700720): rfbG, CDP-glucose 4,6-dehydratase (P26397)

Literature: PMID:15023057, PMID:15805590
